Bromosuccinimide
Meleagris gallopavo, Comparative Toxicogenomics Database, MeSH D001974

Interactions in context:
- Bromosuccinimide inhibits the reaction [[hexyl 2,5-dichlorophenylphosphoroamidate co-treated with Copper Sulfate] results in increased hydrolysis of ALB protein] (PMID 34022193)
